Protein Kinase Inhibitors
Rattus norvegicus, Comparative Toxicogenomics Database, MeSH D047428

Protein Kinase Inhibitors results in decreased expression of mRNA:
- Alb, Cyp24a1, Egr1, Fos, Jun (PMID 21976371)

Protein Kinase Inhibitors results in decreased expression of protein:
- Pth, Slc34a1 (PMID 21976371)

Protein Kinase Inhibitors results in increased expression of mRNA:
- Cyp27b1 (PMID 21976371)

Protein Kinase Inhibitors results in increased expression of protein:
- Fgf23 (PMID 21976371)

Protein Kinase Inhibitors results in decreased phosphorylation of protein:
- Mapk1 (PMID 21976371)

Protein Kinase Inhibitors results in decreased activity of protein:
- Prkcz (PMID 26833564)

Interactions in context:
- Protein Kinase Inhibitors inhibits the reaction [[EGF protein co-treated with 1-(4-(6-bromobenzo(1,3)dioxol-5-yl)-3a,4,5,9b-tetrahydro-3H-cyclopenta(c)quinolin-8-yl)ethanone] results in decreased activity of ABCC2 protein] (PMID 25813982)
- Protein Kinase Inhibitors inhibits the reaction [estradiol-17 beta-glucuronide results in decreased activity of ABCC2 protein] (PMID 25813982)
- [Protein Kinase Inhibitors results in decreased activity of PRKCZ protein] which results in decreased expression of AGER protein (PMID 26833564)
- [Protein Kinase Inhibitors results in decreased activity of PRKCZ protein] which results in decreased expression of AQP5 protein (PMID 26833564)
- Protein Kinase Inhibitors inhibits the reaction [cobaltous chloride results in increased expression of CASP3 protein modified form] (PMID 21925238)
- Protein Kinase Inhibitors inhibits the reaction [Lipopolysaccharides results in increased expression of CASP3 protein] (PMID 28070109)
- Protein Kinase Inhibitors inhibits the reaction [cobaltous chloride results in increased secretion of IL6 protein] (PMID 21925238)
- Protein Kinase Inhibitors inhibits the reaction [cobaltous chloride results in increased phosphorylation of MAPK8 protein] (PMID 21925238)
- Protein Kinase Inhibitors inhibits the reaction [cobaltous chloride results in increased phosphorylation of MAPK9 protein] (PMID 21925238)
- [Protein Kinase Inhibitors results in decreased activity of PRKCZ protein] which results in decreased expression of PDPN protein (PMID 26833564)
- [Protein Kinase Inhibitors results in decreased activity of PRKCZ protein] which results in increased expression of SFTPC protein (PMID 26833564)
- Protein Kinase Inhibitors inhibits the reaction [cobaltous chloride affects the localization of RELA protein] (PMID 21925238)
- Protein Kinase Inhibitors inhibits the reaction [Lipopolysaccharides results in decreased expression of SFTPC protein] (PMID 28070109)
- Protein Kinase Inhibitors inhibits the reaction [estradiol-17 beta-glucuronide results in increased phosphorylation of and results in increased activity of SRC protein] (PMID 25813982)
- Protein Kinase Inhibitors inhibits the reaction [cobaltous chloride results in increased secretion of TNF protein] (PMID 21925238)

Effects on cell and tissue processes:
- Protein Kinase Inhibitors inhibits the reaction [INS protein results in increased activation of protein kinase B activity], in Hepatocytes, Cells, Cultured (PMID 26964897)
- Protein Kinase Inhibitors inhibits the reaction [cobaltous chloride results in increased positive regulation of apoptotic process], in Neurons, Cell Line, Tumor (PMID 21925238)
- Protein Kinase Inhibitors inhibits the reaction [Lipopolysaccharides results in increased positive regulation of apoptotic process], in Alveolar Epithelial Cells, Cells, Cultured (PMID 28070109)
